eugenol synthase
EC 1.1.1.318
Class: Oxidoreductases > Acting on the CH-OH group of donors > With NAD+ or NADP+ as acceptor
Systematic name: eugenol:NADP+ oxidoreductase (coniferyl ester reducing)
Also called: LtCES1; EGS1; EGS2

[Reaction]
* eugenol + a carboxylate + NADP+ = a coniferyl ester + NADPH + H+

[Reactions in KEGG]
* Coumaryl acetate + NADPH + H+ <=> Chavicol + NADP+ + Acetate (R10249)
* Eugenol + Carboxylate + NADP+ <=> Coniferyl ester + NADPH + H+ (R09930)
* Coniferyl acetate + NADPH + H+ <=> Eugenol + NADP+ + Acetate (R10248)

[Substrates]
* eugenol; carboxylate; NADP+

[Products]
* coniferyl ester; NADPH; H+

[Pathways]
* Phenylpropanoid biosynthesis (map00940)
* Biosynthesis of secondary metabolites (map01110)

[Comment]
* The enzyme acts in the opposite direction. The enzymes from the plants Ocimum basilicum (sweet basil) [1,3], Clarkia breweri and Petunia hybrida [4] only accept coniferyl acetate and form eugenol. The enzyme from Pimpinella anisum (anise) forms anol (from 4-coumaryl acetate) in vivo, although the recombinant enzyme can form eugenol from coniferyl acetate [5]. The enzyme from Larrea tridentata (creosote bush) also forms chavicol from a coumaryl ester and can use NADH [2].

[Orthologs]
* eugenol synthase (EGS1, K17055)

[History]
* EC 1.1.1.318 created 2012

[References]
* Koeduka T et al. Eugenol and isoeugenol, characteristic aromatic constituents of spices, are biosynthesized via reduction of a coniferyl alcohol ester. Proc Natl Acad Sci U S A 103:10128-33 (2006) PMID:16782809
* Vassao DG et al. A pinoresinol-lariciresinol reductase homologue from the creosote bush (Larrea tridentata) catalyzes the efficient in vitro conversion of p-coumaryl/coniferyl alcohol esters into the allylphenols chavicol/eugenol, but not the propenylphenols p-anol/isoeugenol. Arch Biochem Biophys 465:209-18 (2007) PMID:17624297
* Louie GV et al. Structure and reaction mechanism of basil eugenol synthase. PLoS One 2:e993 (2007) PMID:17912370
* Koeduka T et al. The multiple phenylpropene synthases in both Clarkia breweri and Petunia hybrida  represent two distinct protein lineages. Plant J 54:362-74 (2008) PMID:18208524
* Koeduka T et al. Biosynthesis of t-anethole in anise: characterization of t-anol/isoeugenol synthase and an O-methyltransferase specific for a C7-C8 propenyl side chain. Plant Physiol 149:384-94 (2009) PMID:18987218
